RPS10
Organism: Homo sapiens
Identifier: P46783
Protein name: Small ribosomal subunit protein eS10

Regulation collected from pathway and interaction resources:
- MAP3K14 (Mitogen-activated protein kinase kinase kinase 14) acts on RPS10 [PhosphoPoint, SPIKE; PMID 14743216, 17145710]
- MKRN1 (E3 ubiquitin-protein ligase makorin-1) activates RPS10 [SIGNOR; PMID 31640799]
- Signalling regulators without a cited paper, each acts on RPS10: AURKB [PhosphoSite, iPTMnet]
- Signalling regulators without a cited paper, each activates RPS10: EIF1, EIF1AX, EIF2S2, EIF5, EIF5B, EIF6, FGFR1, RPS6KB1 [Wang]
- ZBED1 (E3 SUMO-protein ligase ZBED1) induces transcription of RPS10 [GOA, SIGNOR; PMID 17220279]
- Ubiquitination at Lys107 by MKRN1 [SIGNOR; PMID 31640799]
- Phosphorylation at Thr118 by AURKB [PhosphoSite]
- Binding partners, no direction known: APP [HINT, InnateDB; PMID 21244100, 21832049]; H2AX [HINT, SPIKE; PMID 20000738, 33961781]; HAP1 [HPRD, Lit-BM-17, SPIKE; PMID 16169070, 21900206, 16713569]; HIP1 [HPRD, SPIKE; PMID 16169070]; KAT7 [HPRD, SPIKE; PMID 16169070]; PFN2 [HPRD, SPIKE; PMID 16169070]; RPL35 [HINT, Wang; PMID 33961781, 35271311]; RPS12 [HINT, Wang; PMID 23636399, 25957688, 26155016, 27665925, 28723557, 28732596, 29143818, 29401259, 29875412, 31080011, 31160784, 32268098, 32680882, 32687489, 32744497, 32883864, 32908316, 32995777, 33009412, 33208940, 33289941, 33908345, 33961781, 35489072, 35732735, 36259929, 36951107, 37020024, 37733586, 37802027, 38227611, 38287194, 38641729]; RPS16 [HINT, Wang; PMID 33961781, 35271311]; RPS27A [HINT, Wang; PMID 29401259]; RPS29 [HINT, Wang; PMID 23636399, 25901680, 25957688, 26155016, 27665925, 28723557, 28732596, 29143818, 29401259, 29875412, 31080011, 31160784, 32268098, 32680882, 32687489, 32744497, 32883864, 32908316, 32995777, 33009412, 33208940, 33289941, 33908345, 35489072, 35732735, 36259929, 36951107, 37020024, 37733586, 37802027, 37992713, 38227611, 38287194, 38641729]; RPS3 [HINT, IntAct, Wang; PMID 23636399, 25901680, 25957688, 26155016, 27665925, 28723557, 28732596, 29143818, 29401259, 29875412, 31080011, 31160784, 32268098, 32680882, 32687489, 32744497, 32883864, 32908316, 32995777, 33009412, 33208940, 33289941, 33908345, 33961781, 35489072, 35732735, 36259929, 36302773, 36951107, 37020024, 37733586, 37802027, 37992713, 38227611, 38287194, 38641729, 30021884]

Intercellular roles and location: intracellular
NetPath pathways: Epidermal growth factor receptor (EGFR)